RIN3: pathway-derived functional interactions
Reactome functional interaction network. Organism: Homo sapiens.

RIN3 acts on [catalysis] CHM, CHML, GDI1, GDI2, RAB31, RAB5A.